MNXR185228: reaction in the MetaNetX namespace

Reaction: di-trans,octa-cis-undecaprenyl diphosphate + Type-IV-LTA = [(Chol-P-GalNAc)-(Chol-P-GalNAc)-(D-Ala-Rib-ol)-P-Glc-AATGal]n-PP-undecaprenol + 1,2-Diacyl-3-O-(alpha-D-glucopyranosyl)-sn-glycerol
Not balanced or not checked.
Compounds:
- di-trans,octa-cis-undecaprenyl diphosphate (MNXM1364683; chebi:58405), C55H89O7P2, charge -3, SMILES CC(C)=CCC/C(C)=C/CC/C(C)=C/CC/C(C)=C\CC/C(C)=C\CC/C(C)=C\CC/C(C)=C\CC/C(C)=C\CC/C(C)=C\CC/C(C)=C\CC/C(C)=C\COP(=O)([O-])OP(=O)([O-])[O-]
- Type-IV-LTA (MNXM744289; seedM:cpd36727), C123H223N16O84P6*3, charge 2, SMILES [*]O[C@@H]1[C@H](O)[C@@H](NC(C)=O)[C@@H](O[C@H]2[C@@H](O)[C@@H](COP(=O)([O-])OCC[N+](C)(C)C)O[C@@H](OC[C@H](OC(=O)[C@@H](C)[NH3+])[C@H](O)[C@@H](COP(=O)([O-])OC[C@H]3O[C@@H](O[C@H]4[C@@H]([NH3+])[C@@H](C)O[C@H](O[C@@H]5[C@H](O)[C@@H](NC(C)=O)[C@@H](O[C@H]6[C@@H](O)[C@@H](COP(=O)([O-])OCC[N+](C)(C)C)O[C@@H](OC[C@H](OC(=O)[C@@H](C)[NH3+])[C@H](O)[C@@H](COP(=O)([O-])OC[C@H]7O[C@@H](O[C@H]8[C@@H]([NH3+])[C@@H](C)O[C@@H](O[C@@H]9[C@@H](O)[C@@H](OC[C@@H](COC([*])=O)OC([*])=O)O[C@H](CO)[C@H]9O)[C@@H]8NC(C)=O)[C@H](O)[C@@H](O)[C@@H]7O)O[C@H]7O[C@H](CO)[C@H](O)[C@H](O)[C@H]7NC(C)=O)[C@@H]6NC(C)=O)O[C@@H]5COP(=O)([O-])OCC[N+](C)(C)C)[C@@H]4NC(C)=O)[C@H](O)[C@@H](O)[C@@H]3O)O[C@H]3O[C@H](CO)[C@H](O)[C@H](O)[C@H]3NC(C)=O)[C@@H]2NC(C)=O)O[C@@H]1COP(=O)([O-])OCC[N+](C)(C)C
- [(Chol-P-GalNAc)-(Chol-P-GalNAc)-(D-Ala-Rib-ol)-P-Glc-AATGal]n-PP-undecaprenol (MNXM163703; metacycM:CPD-19330), C167H297N16O81P8*, charge 0, SMILES [*]O[C@@H]1[C@H](O)[C@@H](NC(C)=O)[C@@H](O[C@H]2[C@@H](O)[C@@H](COP(=O)([O-])OCC[N+](C)(C)C)O[C@@H](OC[C@H](OC(=O)[C@@H](C)[NH3+])[C@H](O)[C@@H](COP(=O)([O-])OC[C@H]3O[C@@H](O[C@H]4[C@@H]([NH3+])[C@@H](C)O[C@H](O[C@@H]5[C@H](O)[C@@H](NC(C)=O)[C@@H](O[C@H]6[C@@H](O)[C@@H](COP(=O)([O-])OCC[N+](C)(C)C)O[C@@H](OC[C@H](OC(=O)[C@@H](C)[NH3+])[C@H](O)[C@@H](COP(=O)([O-])OC[C@H]7O[C@@H](O[C@H]8[C@@H]([NH3+])[C@@H](C)O[C@@H](OP(=O)([O-])OP(=O)([O-])OC/C=C(/C)CC/C=C(/C)CC/C=C(/C)CC/C=C(/C)CC/C=C(/C)CC/C=C(/C)CC/C=C(/C)CC/C=C(/C)CC/C=C(\C)CC/C=C(\C)CCC=C(C)C)[C@@H]8NC(C)=O)[C@H](O)[C@@H](O)[C@@H]7O)O[C@H]7O[C@H](CO)[C@H](O)[C@H](O)[C@H]7NC(C)=O)[C@@H]6NC(C)=O)O[C@@H]5COP(=O)([O-])OCC[N+](C)(C)C)[C@@H]4NC(C)=O)[C@H](O)[C@@H](O)[C@@H]3O)O[C@H]3O[C@H](CO)[C@H](O)[C@H](O)[C@H]3NC(C)=O)[C@@H]2NC(C)=O)O[C@@H]1COP(=O)([O-])OCC[N+](C)(C)C
- 1,2-Diacyl-3-O-(alpha-D-glucopyranosyl)-sn-glycerol (MNXM738738; seedM:cpd12864), C11H16O10*2, charge 0, SMILES [*]C(=O)OC[C@H](CO[C@H]1O[C@H](CO)[C@@H](O)[C@H](O)[C@H]1O)OC([*])=O

The same reaction in each source database:
- ModelSEED rxn43553: 1,2-Diacyl-3-O-(alpha-D-glucopyranosyl)-sn-glycerol + CPD-19330 = Bactoprenyl diphosphate + Type-IV-LTA
